A biosynthetic gene cluster
Organism: Streptomyces hygroscopicus (NCBI taxon 1912)
Biosynthetic class: NRPS, Type I; saccharide
Locus: MK122964.1, positions 5879-15193. Evidence linking the locus to the compound: Heterologous expression; Knock-out studies
Annotation: completeness unknown, quality questionable.

Genes, in cluster order
- minT (QDX19368.1): MFS transporter. predicted role: transport
- minA (QDX19369.1): NRPS(A-Ox-T-TE-Tau). predicted role: biosynthetic; domain order AMP-binding - PCP - Thioesterase
- minB (QDX19370.1): Pseudouridine-5'-phosphate glycosidase
- minC (QDX19371.1): HAD phosphatase and DUF4243 domain containing protein. predicted role: biosynthetic, additional
- minD (QDX19372.1): Uracil phosphoribosyltransferase

Assembly line
Module Unk01 on minA (NRPS type1): adenylation selecting glutamine [Structure-based inference; In-vitro experiments]

References: PMID 31816530, doi:10.1016/j.isci.2019.11.037, doi:10.7164/antibiotics.25.44

This cluster makes minimycin, indigoidine (MIBiG BGC0002295).

Compounds
- minimycin: SMILES C1=C(C(=O)NC(=O)O1)[C@H]2[C@@H]([C@@H]([C@H](O2)CO)O)O; bioactivity: antibacterial at 25.0 µg/mL, antitumor, cytotoxic; structure evidence: NMR [doi:10.1016/j.isci.2019.11.037]; MS/MS [doi:10.1016/j.isci.2019.11.037]; database ids npatlas:NPA021195
- indigoidine: SMILES NC1=C/C(CNC1=O)=C2C(NC(C=C\2)=O)=O; structure evidence: Mass spectrometry [doi:10.1016/j.isci.2019.11.037]; database ids pubchem:193349